Ligand: phenelzine
Type: synthetic organic, approved drug

Targets:
amine oxidase copper containing 3 [AOC3] (inhibitor, inhibition; pIC50 7.7; human; PMID 20690686)
CYP2C8 [CYP2C8] (inhibitor, inhibition; pKi 5.1; human; PMID 16248836)
DAT [SLC6A3] (inhibitor, inhibition; pKi 5.1; human; PMID 9537821)
Monoamine oxidase A [MAOA] (inhibitor, irreversible inhibition; pKi 7.3; human; PMID 18426226)
Monoamine oxidase B [MAOB] (inhibitor, irreversible inhibition; pKi 7.8; human; PMID 18426226)
NET [SLC6A2] (inhibitor, inhibition; pKi 5.0; human; PMID 9537821)
SERT [SLC6A4] (inhibitor, inhibition; pKi 5.0; human; PMID 9537821)